A compound

[Properties]
- Formula: C10H9NO3S
- Exact mass: 223.0303
- Mol weight: 223.2484

[Classification]
- Pesticides > Pesticides > Fungicides > Others

Name of this compound: Probenazole
KEGG compound C18483

[Cross-references]
- CAS: 27605-76-1
- PubChem: 124489157
- ChEBI: 81778
